NRF1: innate immunity interactions
Curated in InnateDB. Organism: Homo sapiens.

- NRF1 interacts with CXCR4 (physical association). electrophoretic mobility supershift assay, T cell, peripheral blood, PMID 9379028; chromatin immunoprecipitation assay, rhabdomyosarcoma cell line, PMID 20068066